citrate(out) + 2 Na(+)(out) = citrate(in) + 2 Na(+)(in)
Rhea reaction RHEA:79471

Left side:
- citrate [citrate(3−)] (outside): CHEBI:16947; formula C6H5O7, charge -3; SMILES O=C([O-])CC(O)(CC(=O)[O-])C(=O)[O-]
- 2 x Na(+) [sodium(1+)] (outside): CHEBI:29101; formula Na, charge 1; SMILES [Na+]
Right side:
- citrate [citrate(3−)] (inside): CHEBI:16947; formula C6H5O7, charge -3; SMILES O=C([O-])CC(O)(CC(=O)[O-])C(=O)[O-]
- 2 x Na(+) [sodium(1+)] (inside): CHEBI:29101; formula Na, charge 1; SMILES [Na+]
Reaction SMILES (left to right): O=C([O-])CC(O)(CC(=O)[O-])C(=O)[O-].[Na+].[Na+]>>O=C([O-])CC(O)(CC(=O)[O-])C(=O)[O-].[Na+].[Na+]
Status: approved, transport across a membrane, chemically balanced.

Enzymes curated in Swiss-Prot (5 proteins, 5 organisms):
- Klebsiella pneumoniae: citS, Citrate/sodium symporter (P31602; physiological direction left-to-right; experimental; PMID:12911322, PMID:8125105)
- Salmonella dublin: citS, Citrate/sodium symporter (P31603; physiological direction left-to-right; by similarity)
- Salmonella pullorum: citS, Citrate/sodium symporter (P0A2G0; physiological direction left-to-right; by similarity)
- Salmonella typhi: citS, Citrate/sodium symporter (P0A2F9; physiological direction left-to-right; by similarity)
- Salmonella typhimurium (strain LT2 / SGSC1412 / ATCC 700720): citS, Citrate/sodium symporter (P0A2F8; physiological direction left-to-right; by similarity)

Literature: PMID:26636752
